Thermodynamics of the reactions of glutathione-CoA-glutathione transhydrogenase (EC 1.8.4.3), NIST TECRDB

CoA(aq) + oxidized glutathione(aq) = CoA-glutathione(aq) + reduced glutathione(aq)
  Chang S.H.; Wilken D.R.; J. Biol. Chem.; 241 4251 (1966). Method: spectrophotometry and electrophoresis. Buffer: potassium phosphate (0.05 mol dm-3).
  - K' 1.25, T 298.15 K, pH 6.9, rating B